Organism: Fusobacterium nucleatum subsp. nucleatum (strain ATCC 25586 / DSM 15643 / BCRC 10681 / CIP 101130 / JCM 8532 / KCTC 2640 / LMG 13131 / VPI 4355)

Sub-pathway: S-adenosyl-L-methionine from L-methionine
Step 1 of 1: S-adenosylmethionine synthase, gene metK (FN0355), UniProt Q8RGE5, EC 2.5.1.6
  L-methionine + ATP + H2O = S-adenosyl-L-methionine + phosphate + diphosphate [RHEA:21080]
  Cofactors: Mg(2+), K(+)
  Location: Cytoplasm
  Function: Catalyzes the formation of S-adenosylmethionine (AdoMet) from methionine and ATP. The overall synthetic reaction is composed of two sequential steps, AdoMet formation and the subsequent tripolyphosphate hydrolysis which occurs prior to release of AdoMet from the enzyme.
  Evidence for the pathway: by sequence model

Pathway: S-adenosyl-L-methionine biosynthesis (amino-acid biosynthesis) in Fusobacterium nucleatum subsp. nucleatum (strain ATCC 25586 / DSM 15643 / BCRC 10681 / CIP 101130 / JCM 8532 / KCTC 2640 / LMG 13131 / VPI 4355).
